phospho-PLA2 pathway

Organism: Homo sapiens
Source: Reactome R-HSA-111995

Part of: Ca-dependent events

Phospholipase A2 (PLA2) enzymes hydrolyze arachidonic acid (AA) from the sn-2 position of phospholipids. AA is a precursor of eicosanoids, lipid mediators involved in inflammtory responses. PLA2 enzymes function as regulators of phospholipid acyl turnover, either as housekeepers for membrane repair or for the production of imflammatory lipid mediators. There are diverse forms of PLA2 enyzmes including secretory (sPLA2), calcium-independent and cytosolic (cPLA2). The cPLA2 form which mediates arachidonic acid release is annotated here.
References, PMID: 9201969

Steps in order:

(1) Phosphorylation of cPLA2 by ERK-2
ERK2 phosphorylates cPLA2, increasing enzymatic activity. The site of cPLA2 phosphorylation by ERK2 is Ser-505, the major site of cPLA2 phosphorylation observed in phorbol ester-treated cells.
Inputs: 2 ATP [cytosol] + PLA2G4A [endoplasmic reticulum membrane]
Outputs: p-S505,S727-PLA2G4A [endoplasmic reticulum membrane] + 2 ADP [cytosol]
Enzyme or catalyst: p-T185,Y187-MAPK1 [cytosol], MAP kinase activity (EC 2.7.11.24)
Where:
  p-S505,S727-PLA2G4A: with O-phospho-L-serine at 505, O-phospho-L-serine at 727
  p-T185,Y187-MAPK1: with O-phospho-L-threonine at 185, O4'-phospho-L-tyrosine at 187
References, PMID: 8381049
Next: step 2

(2) Phospho-cPLA2 translocates to membranes when intracellular calcium levels increase
The 85kDa cytosolic phospholipase A2 (cPLA2 - PLA2G4A) is involved in cell signalling processes and inflammatory response and is regulated by phosphorylation and calcium concentrations. cPLA2 is phosphorylated at Ser727 and by a MAPK at Ser505. When phosphorylation is coupled with an influx of calcium ions, PLA2 becomes stimulated and translocates to the membrane where it releases arachidonate (AA) from membrane phospholipids. Calcium does not itself activate cPLA2. cPLA2 contains an N-terminal calcium-dependent phospholipid binding domain (CaLB) which shares homology with C2 domains (plays roles in signal transduction and membrane trafficking) and binds it to the membrane. Arachidonate is both a signalling molecule and the precursor for other signalling molecules termed eicosanoids (e.g., prostaglandins, leukotrienes and platelet-activating factor). A strict regulation of the activity of phospholipase enzyme is essential.
Inputs: Ca2+ [cytosol] + p-S505,S727-PLA2G4A [endoplasmic reticulum membrane] + PC [endoplasmic reticulum membrane]
Outputs: Active PLA2:phosphatidylcholine [endoplasmic reticulum membrane]
Enzyme or catalyst: p-S505,S727-PLA2G4A [endoplasmic reticulum membrane], A2-type glycerophospholipase activity (EC 3.1.1.4)
Where:
  PC = 1,2-diacyl-sn-glycero-3-phosphocholine
  Active PLA2:phosphatidylcholine = complex of Ca2+, p-S505,S727-PLA2G4A, PC
References, PMID: 11375391, 1904318, 9468497
Follows, from another pathway: Phosphorylation of cPLA2 by MAPK p38 alpha (in Platelet sensitization by LDL)
Next: step 3

(3) PLA2G4A (cPLA2) hydrolyzes phosphatidylcholine
Once associated with the endoplasmic reticulum membrane, PLA2G4A (cPLA2) hydrolyzes phosphatidylcholine to produce arachidonate (AA), a precursor to inflammatory mediators. While several phospholipases can catalyze this reaction in cells overexpressing the enzymes, PLA2G4A is the major enzyme that catalyzes it in vivo (Reed et al. 2011). At the same time, possible physiological roles have been described for soluble phospholipases (sPLA) in the mobilization of arachidonate in some cell types or under some physiological conditions (Murakami et al. 2011).
Inputs: AA-PC [endoplasmic reticulum membrane] + H2O [cytosol]
Outputs: LysoPtdCho [endoplasmic reticulum membrane] + AA [cytosol] + H+ [cytosol]
Enzyme or catalyst: Active PLA2:phosphatidylcholine [endoplasmic reticulum membrane], A2-type glycerophospholipase activity (EC 3.1.1.4)
Where:
  AA-PC = 1-acyl-2-arachidonoyl-sn-glycero-3-phosphocholine
  LysoPtdCho = 1-O-acyl-sn-glycero-3-phosphocholine
  AA = arachidonate
References, PMID: 21247147, 21746768
Leads on, in another pathway, to: Arachidonate is hydroxylated to 17-HETE by CYP(1) (in Synthesis of (16-20)-hydroxyeicosatetraenoic acids (HETE)); Arachidonate is hydroxylated to 18-HETE by CYP(1) (in Synthesis of (16-20)-hydroxyeicosatetraenoic acids (HETE)); Arachidonate oxidised to PGG2 (in Synthesis of Prostaglandins (PG) and Thromboxanes (TX)); Arachidonate is hydroxylated to 19-HETE by CYP(2) (in Synthesis of (16-20)-hydroxyeicosatetraenoic acids (HETE)); SLC27A1 transports arachidonate across the ER membrane (in Arachidonate metabolism); Arachidonate is hydroxylated to 16-HETE by CYP(1) (in Synthesis of (16-20)-hydroxyeicosatetraenoic acids (HETE)); Arachidonate is hydroxylated to 20-HETE by CYP(3) (in Synthesis of (16-20)-hydroxyeicosatetraenoic acids (HETE))

Genes (2): MAPK1, PLA2G4A